hsa-miR-146b-3p
Mus musculus, miRTarBase

Content: experimentally tested microRNA to target interactions; genes are those of the organism named

Weak evidence from HITS-CLIP聽, PMID 24038734 (1):
- Zfp703 (zinc finger protein 703)
